2-C-Metnyl-D-erythritol-4-phosphate (cpd29995) in ModelSEED biochemistry

Formed in:
- NADPH [inside] + 1-deoxy-D-xylulose5-phosphate [outside] <=> NADP [outside] + 2-C-Metnyl-D-erythritol-4-phosphate [outside] (rxn34017, EC 1.1.1.267)
Consumed in:
- CTP + 2-C-Metnyl-D-erythritol-4-phosphate <=> PPi + 4-(Cytidine 5-diphosphate)-2-C-methyl-D-Erythritol (rxn34018, EC 2.7.7.60)